Acetate (cpd00029) in ModelSEED biochemistry (part 1 of 2)

formula C2H3O2, charge -1, mass 59.0; SMILES CC(=O)[O-]; InChIKey QTBSBXVTEAMEQO-UHFFFAOYSA-M

Synonyms: ACET; ACETATE ION; Acetic acid; Azetat; CH3-COO(-); Ethanoat; Ethanoic acid; Glacial acetic acid

KEGG C00033; MetaCyc ACET, CPD-24335; ChEBI 30089; BiGG ac

Formed in:
- H2O + Acetyl-CoA => CoA + Acetate + H+ (rxn00170, EC 3.1.2.1)
- PPi + Acetyl adenylate => ATP + Acetate + H+ (rxn00226, EC 6.2.1.1)
- H2O + Acetylphosphate => Phosphate + Acetate + H+ (rxn00227, EC 3.6.1.7)
- H2O + Fosfonet => Phosphate + Acetate + H+ (rxn00228, EC 3.11.1.2)
- O2 + L-Lactate => H2O + CO2 + Acetate (rxn00229, EC 1.13.12.4)
- H2O + Acetamide => NH3 + Acetate (rxn00231, EC 3.5.1.4)
- H2O + Acetyl adenylate => AMP + Acetate + 2 H+ (rxn00232, EC 3.6.1.20)
- H2O + Acetylpyruvate => Pyruvate + Acetate + H+ (rxn00233, EC 3.7.1.6)
- S-Citramalate <=> Pyruvate + Acetate (rxn00234, EC 4.1.3.22)
- H2O + 6-Acetyl-D-glucose => D-Glucose + Acetate + H+ (rxn00235, EC 3.1.1.33)
- H2O + Oxaloacetate => Acetate + H+ + Oxalate (rxn00244, EC 3.7.1.1)
- Citrate <=> Acetate + Oxaloacetate (rxn00265, EC 4.1.3.6)
- H2O + N6-Acetyl-L-lysine <=> Acetate + L-Lysine (rxn00318, EC 3.5.1.17)
- H2O + N-Acetyl-L-aspartate <=> Acetate + L-Aspartate (rxn00345, EC 3.5.1.15)
- MTTL + O-Acetyl-L-homoserine => Acetate + L-Methionine + H+ (rxn00453, EC 2.5.1.49, 4.2.99.10)
- H2O + N-Acetylornithine <=> Acetate + Ornithine (rxn00469, EC 3.5.1.14, 3.5.1.16)
- H2O + NAD + Acetaldehyde => NADH + Acetate + 2 H+ (rxn00506, EC 1.2.1.3, 1.2.1.5)
- H2O + NADP + Acetaldehyde => NADPH + Acetate + 2 H+ (rxn00507, EC 1.2.1.3, 1.2.1.4)
- Acetyl-CoA + Malonate <=> Acetate + Malonyl-CoA (rxn00534, EC 2.8.3.3)
- H2S + O-Acetyl-L-serine => Acetate + L-Cysteine (rxn00649, EC 2.5.1.47, 2.5.1.65)
- H2O + N-Acetyl-beta-alanine <=> Acetate + beta-Alanine (rxn00658, EC 3.5.1.21)
- Acetyl-CoA + Propionate <=> Acetate + Propionyl-CoA (rxn00677, EC 2.8.3.1)
- H2O + Acetaldehyde + Pyrroloquinoline-quinone => Acetate + H+ + PQQH2 (rxn00749, EC 1.2.99.3)
- H2O + Acetylcholine => Acetate + H+ + Choline (rxn00754, EC 3.1.1.7, 3.1.1.8)
- H2O + N-Acetylputrescine <=> Acetate + Putrescine (rxn00857, EC 3.5.1.62)
- H2O + N-Acetyl-D-glucosamine <=> Acetate + GLUM (rxn00891, EC 3.5.1.33)
- H2O + PACT => Acetate + H+ + Phenol (rxn00924, EC 3.1.1.2)
- H2S + O-Acetyl-L-homoserine => Acetate + Homocysteine (rxn00952, EC 2.5.1.49, 4.2.99.10)
- 2 H2O + NAD + 4-Coumarate => NADH + Acetate + 2 H+ + 4-Hydroxybenzoate (rxn00970)
- Acetyl-CoA + Citrate <=> Acetate + (3S)-Citryl-CoA (rxn00972, EC 2.8.3.10)
- 2 H2O + NAD + (E)-Cinnamate => NADH + Acetate + 2 H+ + Benzoate (rxn01039)
- 2 H2O + H+ + 2-(Acetamidomethylene)succinate => CO2 + NH3 + Acetate + 4-Oxobutanoate (rxn01205, EC 3.5.1.29)
- H2O + N-Acetyl-O-acetylneuraminate <=> Acetate + H+ + Neu5Ac (rxn01321, EC 3.1.1.53)
- H2O + N1-Acetylspermidine <=> Acetate + Spermidine (rxn01402, EC 3.5.1.48)
- H2O + 4-Acetamidobutanoate => Acetate + GABA (rxn01460, EC 3.5.1.63)
- H2O + N-Acetyl-D-glucosamine 6-phosphate <=> Acetate + D-Glucosamine phosphate (rxn01484, EC 3.5.1.25)
- H2O + 5-Acetamidopentanoate <=> Acetate + 5-Aminopentanoate (rxn01632, EC 3.5.1.-, 3.5.1.63)
- H2O + N-acetyl-LL-2,6-diaminopimelate <=> Acetate + LL-2,6-Diaminopimelate (rxn01972, EC 3.5.1.47)
- H2O + Aspirin => Acetate + H+ + SALC (rxn02108, EC 3.1.1.55)
- Acetyl-CoA + Citramalate <=> Acetate + L-Citramalyl-CoA (rxn02120, EC 2.8.3.11)
- H2O + Cephalosporin C => Acetate + H+ + Deacetylcephalosporin C (rxn02196, EC 3.1.1.41)
- Uracil + O-Acetyl-L-serine <=> Acetate + H+ + Willardiine (rxn02245, EC 2.5.1.53)
- H2S2O3 + O-Acetyl-L-serine <=> Acetate + H+ + S-sulfocysteine (rxn02246, EC 2.5.1.47, 2.5.1.48)
- Zeatin + O-Acetyl-L-serine <=> Acetate + H+ + Lupinate (rxn02247, EC 2.5.1.50)
- Pyrazole + O-Acetyl-L-serine => Acetate + H+ + beta-Pyrazol-1-ylalanine (rxn02248, EC 2.5.1.51)
- H2O + Pyruvate + Ferricytochrome b1 <=> CO2 + Acetate + 2 H+ + Ferrocytochrome b1 (rxn02253, EC 1.2.5.1)
- Acetyl-CoA + S-Citramalate <=> Acetate + L-Citramalyl-CoA (rxn02257, EC 2.8.3.11)
- L-Cysteine + O-Acetyl-L-homoserine => Acetate + H+ + Cystathionine (rxn02302, EC 2.5.1.48)
- NADPH + O2 + 17alpha-Hydroxypregnenolone => H2O + NADP + Acetate + DHA (rxn02443, EC 4.1.2.30)
- O-Acetyl-L-serine + Selenide => Acetate + Selenocysteine (rxn02571, EC 2.5.1.47)
- Acetyl-CoA + Glutaconic acid <=> Acetate + Glutaconyl-1-CoA (rxn02740, EC 2.8.3.12)
- Acetyl-CoA + 2-Hydroxyglutarate <=> Acetate + 2-Hydroxyglutaryl-CoA (rxn02810, EC 2.8.3.12)
- H2O + 4-Acetamidobutanoyl-CoA <=> Acetate + 4-Aminobutanoyl-CoA (rxn02847, EC 3.5.1.51)
- Acetyl-CoA + 5-Hydroxypentanoate <=> Acetate + 5-Hydroxypentanoyl-CoA (rxn02848, EC 2.8.3.14)
- O-Acetyl-L-serine + 3,4-Dihydroxypyridine <=> Acetate + H+ + 3-(3,4-Dihydroxypyridin-1-yl)-L-alanine (rxn02862, EC 2.5.1.52)
- H2O + 4-Methylumbelliferyl acetate => Acetate + H+ + Hymecromone (rxn02892, EC 3.1.1.56)
- H2O + 2-Oxo-6-acetamidocaproate <=> Acetate + 2-Oxo-6-aminocaproate (rxn02915, EC 3.5.1.17)
- 2 H2O + H+ + 2-(Acetamidomethylene)-3-(hydroxymethyl)succinate => CO2 + NH3 + Acetate + 2-(Hydroxymethyl)-4-oxobutanoate (rxn03048, EC 3.5.1.66)
- H2O + 2-Acetyl-1-alkyl-sn-glycero-3-phosphocholine <=> Acetate + H+ + 1-Alkyl-sn-glycero-3-phosphocholine (rxn03077, EC 3.1.1.47)
- H2O + 5-(4-Acetoxybut-1-ynyl)-2,2'-bithiophene => Acetate + H+ + 5-(4-Hydroxybut-1-ynyl)-2,2'-bithiophene (rxn03098, EC 3.1.1.54)
- H2O + 5-(3,4-Diacetoxybut-1-ynyl)-2,2'-bithiophene => Acetate + H+ + 5-(3-Hydroxy-4-acetoxybut-1-ynyl)-2,2'-bithiophene (rxn03119, EC 3.1.1.66)
- H2O + UDP-3-O-(beta-hydroxymyristoyl)-N-acetylglucosamine <=> Acetate + UDP-3-O-(beta-hydroxymyristoyl)-D-glucosamine (rxn03146, EC 3.5.1.108)
- H2O + N-Acetylaralkylamine <=> Acetate + Aralkylamine (rxn03232, EC 3.5.1.76)
- Selenocysteine + O-Acetylhomoserine <=> Acetate + H+ + Selenocystathionine (rxn03382, EC 2.5.1.48)
- H2O + 2-Hydroxy-6-oxo-hept-2,4-dienoate => Acetate + H+ + Oxopent-4-enoate (rxn03486, EC 3.7.1.-)
- H2O + N-Acetyl-D-galactosamine 6-phosphate <=> Acetate + D-Galactosamine 6-phosphate (rxn03504, EC 3.5.1.25)
- H2O + S-Adenosyl-L-methionine + Precorrin 5 <=> S-Adenosyl-homocysteine + Acetate + 2 H+ + Precorrin 6A (rxn03534, EC 2.1.1.152)
- Acetyl-CoA + 4-Hydroxybutanoate <=> Acetate + 4-Hydroxybutyryl-CoA (rxn03641, EC 2.8.3.-)
- Acetyl-CoA + Acrylate <=> Acetate + Acrylyl-CoA (rxn03799, EC 2.8.3.12)
- H2O + N-Acetylpuromycin <=> Acetate + Puromycin (rxn03947)
- H2O + 17-O-Acetylnorajmaline <=> Acetate + H+ + Norajmaline (rxn04110, EC 3.1.1.80)
- H2O + N2-Acetyl-L-lysine <=> Acetate + L-Lysine (rxn04660, EC 3.5.1.-)
- H2O + 4-Hydroxyphenylacetate <=> Acetate + Quinol (rxn04702, EC 3.1.1.-, 3.1.1.2)
- O2 + Acetylacetone => Acetate + H+ + 2-Oxopropanal (rxn04964, EC 1.13.11.50)
- H2O + N8-Acetylspermidine <=> Acetate + Spermidine (rxn05052, EC 3.5.1.48)
- H2O + N-Acetylphenylethylamine <=> Acetate + Phenethylamine (rxn05053, EC 3.5.1.85)
- Acetate [outside] + H+ [outside] <=> Acetate [inside] + H+ [inside] (rxn05488, EC 2.A.1.13.-)
- H2S2O3 + O-Acetyl-L-serine + trdrd <=> Acetate + H+ + Sulfite + L-Cysteine + trdox (rxn05733, EC 2.5.1.47, 2.5.1.49)
- H2O + Acetaldehyde + A <=> Acetate + AH2 (rxn05812, EC 1.2.99.6)
- H2O + Acetic ester <=> Acetate + Alcohol + H+ (rxn05876, EC 3.1.1.6)
- H2S2O3 + O-Acetyl-L-homoserine + trdrd <=> Acetate + H+ + Sulfite + Homocysteine + trdox (rxn06078)
- H2O [inside] + Chitin [outside] <=> Acetate [inside] + Chitosan [outside] (rxn06151, EC 3.5.1.41)
- H2O + N-Acetyl-D-glucosaminylphosphatidylinositol <=> Acetate + D-Glucosaminylphosphatidylinositol (rxn06392, EC 3.5.1.89)
- H2O + 1-Alkyl-2-acetyl-sn-glycerol <=> Acetate + H+ + 1-Alkyl-sn-glycerol (rxn06567, EC 3.1.1.71)
- H2O + N-Acetyl-D-galactosaminoglycan <=> Acetate + D-Galactosaminoglycan (rxn06603, EC 3.1.1.58)
- 2 H+ + 3-Hydroxy-3-(4-methylpent-3-en-1-yl)glutaryl-CoA <=> Acetate + 7-Methyl-3-oxooctanoyl-CoA (rxn06638)
- H2O + Citrate (pro-3S)-lyase (acetyl form) <=> Acetate + H+ + Citrate (pro-3S)-lyase (thiol form) (rxn06695, EC 3.1.2.16)
- beta-Ketoisocaproate <=> Acetate + (R)-3-Methyl-2-oxobutanoate (rxn06845, EC 4.1.99.-)
- H2O => Acetate (rxn06997, EC 3.5.1.41, 3.5.1.89)
- H2O + 17-O-Acetylajmaline <=> Acetate + H+ + Ajmaline (rxn07344, EC 3.1.1.80)
- Acetyl-CoA + 3-Hydroxy-5-oxohexanoate <=> Acetate + 3-Hydroxy-5-oxohexanoyl-CoA (rxn07623, EC 2.8.3.-, 2.8.3.8)
- 3-Hydroxy-3-(4-methylpent-3-en-1-yl)glutaryl-CoA <=> Acetate + 7-Methyl-3-oxo-6-octenoyl-CoA (rxn07879, EC 4.1.3.26, 4.1.3.4)
- Acetate [outside] + Na+ [outside] <=> Acetate [inside] + Na+ [inside] (rxn08062)
- Acetate [inside] <=> Acetate [outside] (rxn08063)
- Acetyl-CoA + Hexanoate <=> Acetate + Hexanoyl-CoA (rxn08733, EC 2.8.3.8)
- H2O + 2-Acetamido-5-oxopentanoate <=> Acetate + L-Glutamate5-semialdehyde (rxn08968)
- H2O + Pyruvate + Ubiquinone-8 => CO2 + Acetate + Ubiquinol-8 (rxn09167, EC 1.2.2.2, 1.2.5.1)
- H2O + Chitin <=> Acetate + H+ + Chitosan (rxn09401, EC 3.5.1.41)
- Glycine + H+ + L-Cysteine + ribose-5-phosphate + O-Acetyl-L-homoserine => 3 H2O + CO2 + NH3 + Pyruvate + Acetate + GABA + 4-Methyl-5--2-phosphoethyl-thiazole (rxn09630)
- Glycine + H+ + L-Cysteine + D-Xylulose5-phosphate + O-Acetyl-L-homoserine => 3 H2O + CO2 + NH3 + Pyruvate + Acetate + GABA + 4-Methyl-5--2-phosphoethyl-thiazole (rxn09631)
- O-Acetyl-L-serine + Selenide => Acetate + H+ + L-Selenocysteine (rxn09886, EC 4.2.99.8)
- H2O + N-Acetyl-D-glucosaminyl archaetidylinositol <=> Acetate + glucosaminyl archaetidyl-myo-inositol (rxn10431)
- H2O + 1D-myo-inositol 2-Acetamido-2-deoxy-D-glucopyranoside <=> Acetate + 1D-myo-inositol 2-deoxy-D-glucopyranoside (rxn10807)
- H2O + UDP-3-O--3-hydroxypalmetoyl-N-acetylglucosamine <=> Acetate + UDP-3-O-3-hydroxypalmetoyl-D-glucosamine (rxn11020)
- Homocysteine + O-Acetyl-L-serine => Acetate + H+ + Cystathionine (rxn11162)
- Acetyl-CoA + H+ + Butyrate <=> Acetate + M_Butyrate_Coa (rxn11378)
- Salutaridinol acetate => Acetate + H+ + Thebaine (rxn11618, EC 4.2.99.d)
- NADPH + O2 + 17alpha-Hydroxyprogesterone => H2O + NADP + Acetate + Androstenedione (rxn11740, EC 1.14.13.54)
- O2 + 17alpha-Hydroxypregnenolone + AH2 <=> H2O + Acetate + DHA + A (rxn12160, EC 1.14.99.9)
- O2 + 17alpha-Hydroxyprogesterone + AH2 <=> H2O + Acetate + Androstenedione + A (rxn12161, EC 1.14.99.9)
- H+ + Malonate => CO2 + Acetate (rxn12206, EC 4.1.1.88, 4.1.1.89)
- H2O + Pyruvate + Q <=> CO2 + Acetate + QH2 (rxn12210)
- H2O + benzylacetate => Acetate + H+ + Phenylcarbinol (rxn12237)
- H2O + 4-hydroxybenzylacetate <=> Acetate + H+ + 4-Hydroxy-benzylalcohol (rxn12238)
- H2O + NAD + L-Threonine => NADH + Acetate + Glycine + 2 H+ (rxn13143)
- H2O + Isoamyl acetate => Acetate + H+ + Isoamyl alcohol (rxn13215, EC 3.1.1.M7)
- H2O + isobutyl acetate <=> Acetate + H+ + Isobutyl alcohol (rxn13216)
- H2O + Acetic ester <=> Acetate + H+ + Ethanol (rxn13217)
- H2O + Chitin <=> Acetate + H+ + Chitosan + Chitin(n-1) (rxn13241)
- Acetyl-CoA + H+ + Butyrate <=> Acetate + Butyrate-Coa (rxn13427)
- H2O + UDP-3-O-(3OH-C10:0)-N-acetylglucosamine <=> Acetate + UDP-3-O-(3OH-C10:0)-D-glucosamine (rxn13883)
- H2O + Pyruvate + Q <=> CO2 + Acetate + Ubiquinol-8 (rxn13891)
- H+ + Malonate + Acetyl-ACP <=> Acetate + Malonyl-acyl-carrierprotein- (rxn14087, EC 2.3.1.187)
- H2O + N-Acetylbialaphos <=> Acetate + Bialaphos (rxn14181)
- H2O + N-Acetylphinothricin <=> Acetate + Phosphinothricin (rxn14310)
- H2O + N-Acetyl-9-O-acetylneuraminate => Acetate + H+ + Neu5Ac (rxn14320, EC 3.1.1.53)
- H2O + N-Acetyl-4-O-acetylneuraminate => Acetate + H+ + Neu5Ac (rxn14365, EC 3.1.1.53)
- H2O + 6-Acetyl-D-glucose => Acetate + H+ + beta-D-Glucose (rxn15036, EC 3.1.1.33)
- H2O + 6-Acetyl-D-glucose => Acetate + H+ + alpha-D-Glucose (rxn15037, EC 3.1.1.33)
- H2O + N-Acetyl-beta-D-glucosamine <=> Acetate + beta-D-Glucosamine (rxn15154, EC 3.5.1.33)
- H2O + N-Acetyl-O-acetylneuraminate <=> Acetate + H+ + N-Acetyl-alpha-neuraminate (rxn15264, EC 3.1.1.53)
- H2O + N-Acetyl-O-acetylneuraminate <=> Acetate + H+ + N-Acetyl-beta-neuraminate (rxn15265, EC 3.1.1.53)
- Acetyl-CoA + (R)-2-Hydroxyglutarate <=> Acetate + 2-Hydroxyglutaryl-CoA (rxn15438, EC 2.8.3.12)
- Acetyl-CoA + (S)-2-Hydroxyglutarate <=> Acetate + 2-Hydroxyglutaryl-CoA (rxn15439, EC 2.8.3.12)
- H2O + N-Acetyl-4-O-acetylneuraminate => Acetate + H+ + N-Acetyl-alpha-neuraminate (rxn15759, EC 3.1.1.53)
- H2O + N-Acetyl-4-O-acetylneuraminate => Acetate + H+ + N-Acetyl-beta-neuraminate (rxn15760, EC 3.1.1.53)
- H2O + N-Acetyl-9-O-acetylneuraminate => Acetate + H+ + N-Acetyl-alpha-neuraminate (rxn15761, EC 3.1.1.53)
- H2O + N-Acetyl-9-O-acetylneuraminate => Acetate + H+ + N-Acetyl-beta-neuraminate (rxn15762, EC 3.1.1.53)
- H2O + N-Acetylphinothricin <=> Acetate + L-2-Amino-4-(hydroxymethylphosphinyl)butanoate (rxn15831)
- H2O + 2'-N-Acetylparomamine => Acetate + H+ + Paromamine (rxn15849, EC 3.5.1.-, 3.5.1.112)
- H2O + 2'''-N-Acetyl-6'''-deamino-6'''-hydroxyneomycin C => Acetate + H+ + 6'''-Deamino-6'''-hydroxyneomycin C (rxn15855, EC 3.5.1.-, 3.5.1.113)
- H2O + N-Acetyl-L-citrulline <=> Acetate + Citrulline (rxn15972, EC 3.5.1.16)
- H2O + 1-O-[2-(Acetylamino)-2-deoxy-alpha-D-glucopyranosyl]-D-myo-Inositol <=> Acetate + H+ + 1-O-(2-Amino-2-deoxy-alpha-D-glucopyranosyl)-1D-myo-inositol (rxn16494, EC 3.5.1.103)
- H2O + Peptideglycan(N-acetyl-D-glucosamine) <=> Acetate + Peptidoglycan-D-glucosamine (rxn16567, EC 3.5.1.104)
- H2O + N-alpha-Acetyl-L-2,4-diaminobutyrate <=> Acetate + L-2,4-Diaminobutyrate (rxn16642, EC 3.5.1.-, 3.5.1.125)
- NADPH + Coniferyl acetate => NADP + Acetate + Isoeugenol (rxn16771, EC 1.1.1.319)
- H2O + 2-Hydroxy-6-oxo-hept-2,4-dienoate => Acetate + H+ + 2-keto-4-pentenoate (rxn17395, EC 3.7.1.-)
- H2O + Alkyl-acetyl-glycero-phosphocholines <=> Acetate + H+ + 1-Alkyl-sn-glycero-3-phosphocholines (rxn17775, EC 3.1.1.47)
- H2O + CPD-8573 <=> Acetate + H+ + CPD-8572 (rxn17776, EC 3.1.1.58)
- H2O + CPD-452 <=> Acetate + D-Glucosaminylphosphatidylinositol (rxn17777, EC 3.5.1.89)
- H2O + Acetylxylan <=> Acetate + Xylans (rxn17778, EC 3.1.1.72)
- H2O + N-Acetylarylalkylamines <=> Acetate + Arylalkylamines (rxn18168, EC 3.5.1.76)
- H2O + Acetic-Esters <=> Acetate + H+ + Alcohols (rxn19032, EC 3.1.1.6)
- H2O + O2 + Acetaldehyde => H2O2 + Acetate + H+ (rxn19118, EC 1.2.3.1)
- H2O + Phenyl-Acetates <=> Acetate + H+ + Aryl-Alcohol (rxn19201, EC 3.1.1.2)
- L-Ascorbate + Acetylphosphate <=> Acetate + 2-phospho-L-ascorbate (rxn19206, EC 2.7.1.-)
- H2O + CHITIN <=> Acetate + Chitosan (rxn19293, EC 3.5.1.41)
- H2O + Chitobiose <=> Acetate + 2-(acetylamino)-4-O-(2-amino-2-deoxy-beta-D-glucopyranosyl)-2-deoxy-beta-D-glucopyranose (rxn19294, EC 3.5.1.105)
- 6 H2O + CITRATE-LYASE <=> 6 Acetate + DEACETYL-CITRATE-LYASE (rxn19314, EC 3.1.2.16)
- Citrate + CITRATE-LYASE <=> Acetate + Citrate-Lyase-Citryl-Forms (rxn19317, EC 2.8.3.10)
- Acetyl-CoA + L-Serine + H2S <=> CoA + Acetate + L-Cysteine (rxn19345)
- H2O + 13-[O(2')-beta-D-glucopyranosyl-beta-D-glucopyranosyloxy]docosanoate O(6'')-acetate => Acetate + H+ + 13-Sophorosyloxydocosanoic acid (rxn19483, EC 3.1.1.6)
- H2O + 13-[O(2')-beta-D-glucopyranosyl-beta-D-glucopyranosyloxy]docosanoate O(6'),O(6'')-diacetate => Acetate + H+ + 13-[O(2')-beta-D-glucopyranosyl-beta-D-glucopyranosyloxy]docosanoate O(6'')-acetate (rxn19484, EC 3.1.1.6)
- H2O + 2,4,6-trioxoheptanoate => Acetate + H+ + Acetylpyruvate (rxn20707)
- Arsonoacetate + Donor-H2 <=> Acetate + Arsenite + Acceptor (rxn20724)
- H2O + N-acetyl-PTT <=> Acetate + Bialaphos (rxn21151, EC 3.1.1.-)
- H2O + Melatonin <=> Acetate + 5-MeOT (rxn21367)
- NADPH + coumaryl acetate => NADP + Acetate + anol (rxn21589, EC 1.1.1.-)
- 3-hydroxy-3-phenyl propionic acid <=> Acetate + Benzaldehyde (rxn21594)
- H2O + Peptidoglycans <=> Acetate + Deacetylated-Peptidoglycan (rxn21611, EC 3.5.1.104)
- H2O + Pyruvate + Ubiquinones <=> CO2 + Acetate + Ubiquinols (rxn21874, EC 1.2.5.1)
- H2O + Heparan-NAc-Glc <=> Acetate + HEPARIN-GLUCOSAMINE (rxn21941, EC 3.1.1.-)
- H2O + 2-O-acetyl-Rhamnogalacturns <=> Acetate + Rhamnogalacturonans-I (rxn22387, EC 3.1.1.86)
- H2O + 3-O-acetyl-Rhamnogalacturns <=> Acetate + Rhamnogalacturonans-I (rxn22388, EC 3.1.1.86)
- H2O + Chitobiose <=> Acetate + 2-acetamido-4-O-(2-amino-2-deoxy-beta-D-glucopyranosyl)-2-deoxy-D-glucose (rxn22985, EC 3.5.1.-)
- H2O + 2-(acetylamino)-4-O-(2-amino-2-deoxy-beta-D-glucopyranosyl)-2-deoxy-beta-D-glucopyranose <=> Acetate + 2-amino-4-O-(2-amino-2-deoxy-beta-D-glucopyranosyl)-2-deoxy-beta-D-glucopyranose (rxn23059, EC 3.5.1.-)
- H2O + chitotriose <=> Acetate + N,N''-diacetylchitotriose (rxn23099, EC 3.5.1.-)
- NADPH + Coniferyl acetate => NADP + Acetate + Eugenol (rxn23260, EC 1.1.1.318)
- H2O + coumaryl acetate => Acetate + H+ + p-Coumaryl alcohol (rxn23269)
- H2O + 2'''-acetyl-6'''-hydroxyparomomycin => Acetate + H+ + 6'''-hydroxyparomomycin (rxn23470, EC 3.5.1.-)
- H+ + 6 Glycolate => 4 H2O + 2 CO2 + Acetate + 2 Succinate (rxn23730)
- 2 H+ + 3-OH-2-oxindole-3-acetate <=> Acetate + Dioxindole (rxn23880)
- H2O + 2 H+ + Creatinine => Acetate + Methylguanidine (rxn24276)
- 3 O2 + OPC-8:0 => 3 Acetate + 3 H+ + (+)-7-Isojasmonic acid (rxn24292)
- O-Acetyl-L-serine + 3,4-Dihydroxypyridine <=> Acetate + H+ + L-Mimosine (rxn24297, EC 2.5.1.52)
- Uracil + O-Acetyl-L-serine <=> Acetate + H+ + willardiine (rxn24304, EC 2.5.1.53)
- Uracil + O-Acetyl-L-serine <=> Acetate + H+ + Isowillardiine (rxn24305, EC 2.5.1.53)
- H2O + beta-Ketoisocaproate => Acetate + H+ + Isobutyrate (rxn24381)
- NADPH + O2 + Acetol => H2O + NADP + Acetate + Formaldehyde (rxn25048, EC 1.14.13.M34)
- Acetyl-CoA + Succinate <=> Acetate + Succinyl-CoA (rxn25164, EC 2.8.3.18)
- H2O + 2-hydroxy-5-nitro-6-oxohepta-2,4-dienoate => Acetate + H+ + 2-hydroxy-5-nitropenta-2,4-dienoate (rxn25174)
- H2O + 4-Coumarate <=> Acetate + p-Hydroxybenzaldehyde (rxn25201, EC 3.5.1.-)
- H2O + Geranyl acetate => Acetate + H+ + Geraniol (rxn25434)
- H2O + 3-(2-(acetyloxy)ethyl)-2,3-dihydro-2,4,6,8-tetrahydroxyanthra(2,3-b)furan-5,10-dione <=> Acetate + versiconal (rxn25615)
- H2O + 9,10-Anthracenedione, 2-(3-(acetyloxy)-1-(hydroxymethyl)propyl)-1,3,6,8-tetrahydroxy-, (-)- => Acetate + 9,10-anthracenedione, 1,3,6,8-tetrahydroxy-2-(3-hydroxy-1-(hydroxymethyl)propyl)-, (-)- (rxn25620, EC 3.1.1.94)
- Malonate + Malonate-Decarboxylases-Acetyl-Form <=> Acetate + Malonate-Decarboxylases-Malonyl-Form (rxn25792, EC 2.3.1.187)
- H2O + CPD0-1192 <=> Acetate + partially N-deacetylated poly-beta-1,6-N-acetyl-D-glucosamine (rxn26341)
- H2O + GlcNAc-Mal <=> Acetate + GlcN-Mal (rxn27004)
- H2O + N-ACETYL-O-ACETYLNEURAMINATE => Acetate + H+ + Neu5Ac (rxn27203, EC 3.1.1.53)